Pathway figure: Research Progress on Transorgan Regulation of the Cardiovascular and Motor System through Cardiogenic Exosomes
Paper: Research Progress on Transorgan Regulation of the Cardiovascular and Motor System through Cardiogenic Exosomes. Haoyang Gao, et al. Int J Mol Sci. 2022 May;23(10):5765. PMC9146752, F1
Candidate Homo sapiens genes, from OCR of the figure and alias matching: SORBS2, PDLIM5, ERBB4, IRAK1, MIR210, MIR132, PDCD4, TSG101, CDIP1

Caption: Cardiogenic exosomes regulate the cardiovascular system. Cardiogenic EXOs regulate the cardiovascular system in both positive and negative ways. Positive effect: after cardiovascular system injury, exosomes secreted from heart cells protect the cardiovascular system and promotes repair and regeneration. Cardiogenic exosomes can inhibit myocardial cell apoptosis by inhibiting the activation of caspase 3/7. Cardiogenic EXOs miR-21 blocks the apoptosis pathway by targeting down the expression of PDCD4 gene to protect cardiomyocytes. Cardiogenic exosomes miR-210 inhibits cardiac apoptosis by down-regulating the expression of its target proteins ephrin A3 and PTP1b. Cardiogenic exosomes HSP20 can alleviate fibrosis and promote angiogenesis through the Tsg101 pathway. Cardiogenic exosomes also showed significant anti-fibrotic activity through the ERK1/2-P38-MAPK signaling pathway. MiR-126-rich cardiogenic exosomes can reduce the level of cardiac fibrosis and significantly promote vascular formation. Cardiogenic exosomes miR-214, miR-132, and miR-21-5p can inhibit/silence the expression of mutated ataxic telangiectasia, RasGAP-P120 and Cdip1 genes, respectively, and miR-126 in exosomes released by endothelial progenitor cells can also promote angiogenesis by up-regulating the expression of VEGF, thus allowing vascular formation and increasing cardiac angiogenesis. In addition, HSP20 contained in cardiomyocyte exosomes can promote vascular endothelial cell proliferation and angiogenesis by activating VEGFR2. Negative effects: miR-21-3p and miR-200a in cardiogenic exosomes inhibit the expression of SORBS2, PDLIM5, and TSC1 (and this subsequently leads to increased mTOR activation) myocardial cell-specific miR-195 is upregulated in myocardial cells and transferred to cardiac fibroblasts in the form of exosomal cargo, respectively, leading to cardiac hypertrophy. MiR-146a in cardiogenic exosomes down-regulates the expression of Erbb4, Notch1, and Irak1, which plays an important role in the occurrence of PPCM. During ischemia, cardiogenic exosomes are rich in miR-1 and miR-133, which can target Ca2+/calmodulin-dependent protein kinase 2 and affect action potential and cardiac conduction system, thus triggering arrhythmias. Cardiogenic exosomes HSP70 can activate monocytes and play an important role in atherosclerosis.
